Equation: adenosine 5'-phosphosulfate + ATP = 3'-phosphoadenylyl sulfate + ADP + H(+)
Left side:
- adenosine 5'-phosphosulfate [5'-adenylyl sulfate(2−)]: CHEBI:58243; formula C10H12N5O10PS, charge -2; SMILES Nc1ncnc2c1ncn2[C@@H]1O[C@H](COP(=O)([O-])OS(=O)(=O)[O-])[C@@H](O)[C@H]1O
- ATP [ATP(4−)]: CHEBI:30616; formula C10H12N5O13P3, charge -4; SMILES Nc1ncnc2c1ncn2[C@@H]1O[C@H](COP(=O)([O-])OP(=O)([O-])OP(=O)([O-])[O-])[C@@H](O)[C@H]1O
Right side:
- 3'-phosphoadenylyl sulfate [3'-phosphonato-5'-adenylyl sulfate(4−)]: CHEBI:58339; formula C10H11N5O13P2S, charge -4; SMILES Nc1ncnc2c1ncn2[C@@H]1O[C@H](COP(=O)([O-])OS(=O)(=O)[O-])[C@@H](OP(=O)([O-])[O-])[C@H]1O
- ADP [ADP(3−)]: CHEBI:456216; formula C10H12N5O10P2, charge -3; SMILES Nc1ncnc2c1ncn2[C@@H]1O[C@H](COP(=O)([O-])OP(=O)([O-])[O-])[C@@H](O)[C@H]1O
- H(+) [hydron]: CHEBI:15378; formula H, charge 1; SMILES [H+]
Reaction SMILES (left to right): NC1=NC=NC2=C1N=CN2[C@@H]1O[C@H](COP(=O)([O-])OS(=O)(=O)[O-])[C@@H](O)[C@H]1O.NC1=NC=NC2=C1N=CN2[C@@H]1O[C@H](COP(=O)([O-])OP(=O)([O-])OP(=O)([O-])[O-])[C@@H](O)[C@H]1O>>NC1=NC=NC2=C1N=CN2[C@@H]1O[C@H](COP(=O)([O-])OS(=O)(=O)[O-])[C@@H](OP(=O)([O-])[O-])[C@H]1O.NC1=NC=NC2=C1N=CN2[C@@H]1O[C@H](COP(=O)([O-])OP(=O)([O-])[O-])[C@@H](O)[C@H]1O.[H+]
Status: approved, chemically balanced.

Enzymes curated in Swiss-Prot (155 proteins, 145 organisms):
- Arabidopsis thaliana (Mouse-ear cress): APK2 (O49196); APK1 (Q43295; physiological direction left-to-right; curator inference; PMID:11488606); APK4 (Q84JF0; physiological direction left-to-right; curator inference; PMID:19304933); APK3 (Q9SRW7; physiological direction left-to-right; experimental; PMID:19304933)
- Caenorhabditis elegans: pps-1 (A0A061AE05; experimental; PMID:16497669)
- Escherichia coli (strain K12): cysC (P0A6J1; experimental; PMID:1332767)
- Homo sapiens (Human): PAPSS1 (O43252; experimental; PMID:14747722, PMID:17276460, PMID:17540769, PMID:9576487, PMID:9648242, PMID:9668121); PAPSS2 (O95340; physiological direction left-to-right; curator inference; PMID:11773860, PMID:19474428, PMID:23824674)
- Mus musculus (Mouse): Papss2 (O88428; physiological direction left-to-right; experimental; PMID:10559207); Papss1 (Q60967; experimental; PMID:7493984)
- Acaryochloris marina (strain MBIC 11017): cysC (B0CAX3; by sequence model)
- Aeromonas hydrophila subsp. hydrophila (strain ATCC 7966 / DSM 30187 / BCRC 13018 / CCUG 14551 / JCM 1027 / KCTC 2358 / NCIMB 9240 / NCTC 8049): cysC (A0KP33; by sequence model)
- Aeromonas salmonicida (strain A449): cysC (A4SRG6; by sequence model)
- Aeropyrum pernix (strain ATCC 700893 / DSM 11879 / JCM 9820 / NBRC 100138 / K1): cysC (Q9YCR6)
- Aquifex aeolicus (strain VF5): sat/cysC (O67174)
- Archaeoglobus fulgidus (strain ATCC 49558 / DSM 4304 / JCM 9628 / NBRC 100126 / VC-16): cysC (O29953)
- Aspergillus nidulans (strain FGSC A4 / ATCC 38163 / CBS 112.46 / NRRL 194 / M139) (Emericella nidulans): sD (Q92203)
- Azospirillum brasilense: nodQ (P28604)
- Bacillus licheniformis (strain ATCC 14580 / DSM 13 / JCM 2505 / CCUG 7422 / NBRC 12200 / NCIMB 9375 / NCTC 10341 / NRRL NRS-1264 / Gibson 46): cysC (Q65JT8; by sequence model)
- Bacillus pumilus (strain SAFR-032): cysC (A8FD25; by sequence model)
- Bacillus subtilis (strain 168): yisZ (O06735); cysC (O34577)
- Bacillus velezensis (strain DSM 23117 / BGSC 10A6 / LMG 26770 / FZB42) (Bacillus amyloliquefaciens subsp. plantarum): cysC (A7Z4I0; by sequence model)
- Bacteroides fragilis (strain ATCC 25285 / DSM 2151 / CCUG 4856 / JCM 11019 / LMG 10263 / NCTC 9343 / Onslow / VPI 2553 / EN-2): cysC (Q5LES5; by sequence model)
- Bacteroides fragilis (strain YCH46): cysC (Q64VR1; by sequence model)
- Bacteroides thetaiotaomicron (strain ATCC 29148 / DSM 2079 / JCM 5827 / CCUG 10774 / NCTC 10582 / VPI-5482 / E50): cysC (Q8AAQ1; by sequence model)
- Buchnera aphidicola subsp. Acyrthosiphon pisum (strain APS) (Acyrthosiphon pisum symbiotic bacterium): cysC (P57497)
- Buchnera aphidicola subsp. Schizaphis graminum (strain Sg): cysC (Q8K9D4)
- Burkholderia ambifaria (strain ATCC BAA-244 / DSM 16087 / CCUG 44356 / LMG 19182 / AMMD) (Burkholderia cepacia (strain AMMD)): cysC (Q0BI00; by sequence model)
- Catharanthus roseus (Madagascar periwinkle) (Vinca rosea): AKN (O49204)
- Cavia porcellus (Guinea pig): PAPSS1 (O54820; by similarity)
- Chloroflexus aurantiacus (strain ATCC 29364 / DSM 637 / Y-400-fl): cysC (B9LKC1; by sequence model)
- Citrobacter koseri (strain ATCC BAA-895 / CDC 4225-83 / SGSC4696): cysC (A8ANW4; by sequence model)
- Clostridium acetobutylicum (strain ATCC 824 / DSM 792 / JCM 1419 / IAM 19013 / LMG 5710 / NBRC 13948 / NRRL B-527 / VKM B-1787 / 2291 / W): cysC (Q97MT8; by sequence model)
- Clostridium kluyveri (strain ATCC 8527 / DSM 555 / NBRC 12016 / NCIMB 10680 / K1): cysC (A5N960; by sequence model)
- Cronobacter sakazakii (strain ATCC BAA-894) (Enterobacter sakazakii): cysC (A7MJ70; by sequence model)
- Deinococcus deserti (strain DSM 17065 / CIP 109153 / LMG 22923 / VCD115): cysC (C1CVW7; by sequence model)
- Deinococcus geothermalis (strain DSM 11300 / CIP 105573 / AG-3a): cysC (Q1IYI1; by sequence model)
- Deinococcus radiodurans (strain ATCC 13939 / DSM 20539 / JCM 16871 / CCUG 27074 / LMG 4051 / NBRC 15346 / NCIMB 9279 / VKM B-1422 / R1): cysC (P56861)
- Enterobacter sp. (strain 638): cysC (A4WDV5; by sequence model)
- Erwinia tasmaniensis (strain DSM 17950 / CFBP 7177 / CIP 109463 / NCPPB 4357 / Et1/99): cysC (B2VG00; by sequence model)
- Escherichia coli (strain 55989 / EAEC): cysC (B7LEG8; by sequence model)
- Escherichia coli (strain ATCC 8739 / DSM 1576 / NBRC 3972 / NCIMB 8545 / WDCM 00012 / Crooks): cysC (B1IUS9; by sequence model)
- Escherichia coli (strain K12 / DH10B): cysC (B1XCS6; by sequence model)
- Escherichia coli (strain K12 / MC4100 / BW2952): cysC (C4ZZQ4; by sequence model)
- Escherichia coli (strain SE11): cysC (B6I6E0; by sequence model)
- Escherichia coli (strain SMS-3-5 / SECEC): cysC (B1LQ71; by sequence model)
- Escherichia coli (strain UTI89 / UPEC): cysC (Q1R7U1; by sequence model)
- Escherichia coli O127:H6 (strain E2348/69 / EPEC): cysC (B7UHG9; by sequence model)
- Escherichia coli O139:H28 (strain E24377A / ETEC): cysC (A7ZQJ4; by sequence model)
- Escherichia coli O157:H7: cysC (P0A6J2)
- Escherichia coli O157:H7 (strain EC4115 / EHEC): cysC (B5Z3B2; by sequence model)
- Escherichia coli O17:K52:H18 (strain UMN026 / ExPEC): cysC (B7N6Y0; by sequence model)
- Escherichia coli O1:K1 / APEC: cysC (A1AEU4; by sequence model)
- Escherichia coli O45:K1 (strain S88 / ExPEC): cysC (B7MKM4; by sequence model)
- Escherichia coli O6:H1 (strain CFT073 / ATCC 700928 / UPEC): cysC (Q8FEJ2)
- Escherichia coli O6:K15:H31 (strain 536 / UPEC): cysC (Q0TEA8; by sequence model)
- Escherichia coli O7:K1 (strain IAI39 / ExPEC): cysC (B7NT94; by sequence model)
- Escherichia coli O8 (strain IAI1): cysC (B7LXG2; by sequence model)
- Escherichia coli O81 (strain ED1a): cysC (B7MYQ5; by sequence model)
- Escherichia coli O9:H4 (strain HS): cysC (A8A3M9; by sequence model)
- Escherichia fergusonii (strain ATCC 35469 / DSM 13698 / CCUG 18766 / IAM 14443 / JCM 21226 / LMG 7866 / NBRC 102419 / NCTC 12128 / CDC 0568-73): cysC (B7LWK5; by sequence model)
- Geotalea daltonii (strain DSM 22248 / JCM 15807 / FRC-32) (Geobacter daltonii): cysC (B9M543; by sequence model)
- Geotalea uraniireducens (strain Rf4) (Geobacter uraniireducens): cysC (A5G863; by sequence model)
- Gloeothece citriformis (strain PCC 7424) (Cyanothece sp. (strain PCC 7424)): cysC (B7K8N5; by sequence model)
- Halalkalibacterium halodurans (strain ATCC BAA-125 / DSM 18197 / FERM 7344 / JCM 9153 / C-125) (Bacillus halodurans): BH3385 (Q9K7H6); BH1489 (Q9KCT0)
- Halothermothrix orenii (strain H 168 / OCM 544 / DSM 9562): cysC (B8D0S4; by sequence model)
- Klebsiella pneumoniae subsp. pneumoniae (strain ATCC 700721 / MGH 78578): cysC (A6TD42; by sequence model)
- Klebsiella variicola (strain 342) (Klebsiella pneumoniae): cysC (B5XV31; by sequence model)
- Lactiplantibacillus plantarum (strain ATCC BAA-793 / NCIMB 8826 / WCFS1) (Lactobacillus plantarum): cysC (Q88X60; by sequence model)
- Marinobacter nauticus (strain ATCC 700491 / DSM 11845 / VT8) (Marinobacter aquaeolei): cysC (A1U3X8; by sequence model)
- Microcystis aeruginosa (strain NIES-843 / IAM M-2473): cysC (B0JL16; by sequence model)
- Mycobacterium tuberculosis (strain ATCC 25618 / H37Rv): cysNC (P9WNM5)
- Mycobacterium tuberculosis (strain CDC 1551 / Oshkosh): cysNC (P9WNM4)
- Myxococcus xanthus (strain DK1622): cysC (Q1D6P1; by sequence model)
- Oceanobacillus iheyensis (strain DSM 14371 / CIP 107618 / JCM 11309 / KCTC 3954 / HTE831): cysC (Q8EQN3; by sequence model)
- Paraburkholderia phytofirmans (strain DSM 17436 / LMG 22146 / PsJN) (Burkholderia phytofirmans): cysC (B2T3K5; by sequence model)
- Paraburkholderia xenovorans (strain LB400): cysC (Q13ZJ7; by sequence model)
- Penicillium chrysogenum (Penicillium notatum): (Q12657)
- Phocaeicola vulgatus (strain ATCC 8482 / DSM 1447 / JCM 5826 / CCUG 4940 / NBRC 14291 / NCTC 11154) (Bacteroides vulgatus): cysC (A6KXG9; by sequence model)
- Picosynechococcus sp. (strain ATCC 27264 / PCC 7002 / PR-6) (Agmenellum quadruplicatum): cysC (B1XN05; by sequence model)
- Prochlorococcus marinus (strain SARG / CCMP1375 / SS120): cysC (Q7VE24; by sequence model)
- Pseudomonas aeruginosa: (P29811)
- Pseudomonas aeruginosa (strain ATCC 15692 / DSM 22644 / CIP 104116 / JCM 14847 / LMG 12228 / 1C / PRS 101 / PAO1): cysNC (O50274); cysC (P57702)
- Pseudomonas entomophila (strain DSM 28517 / CCUG 61470 / CECT 7985 / L48): cysC (Q1I2K4; by sequence model)
- Pyrococcus abyssi (strain GE5 / Orsay): cysC (P56858)
- Rhizobium meliloti (strain 1021) (Ensifer meliloti) (Sinorhizobium meliloti): nodQ (P13442)
- Rhizobium sp. (strain BR816): nodQ (O07309)
- Rhizobium sp. (strain N33): nodQ (P72339)
- Rhizobium tropici: nodQ (P52978)
- Rhodopirellula baltica (strain DSM 10527 / NCIMB 13988 / SH1): cysNC (Q7UMW2); cysC (Q7UQW3; by sequence model)
- Rippkaea orientalis (strain PCC 8801 / RF-1) (Cyanothece sp. (strain PCC 8801)): cysC (B7K5B1; by sequence model)
- Saccharomyces bayanus (Yeast) (Saccharomyces uvarum x Saccharomyces eubayanus): MET14 (Q9HGF8)
- Saccharomyces cerevisiae (strain ATCC 204508 / S288c) (Baker's yeast): MET14 (Q02196)
- Saccharomyces pastorianus (Lager yeast) (Saccharomyces cerevisiae x Saccharomyces eubayanus): MET14 (Q9C2Y6)
- Salmonella agona (strain SL483): cysC (B5F414; by sequence model)
- Salmonella arizonae (strain ATCC BAA-731 / CDC346-86 / RSK2980): cysC (A9MF25; by sequence model)
- Salmonella choleraesuis (strain SC-B67): cysC (Q57KJ1; by sequence model)
- Salmonella dublin (strain CT_02021853): cysC (B5FTS8; by sequence model)
- Salmonella enteritidis PT4 (strain P125109): cysC (B5QW21; by sequence model)
- Salmonella gallinarum (strain 287/91 / NCTC 13346): cysC (B5RDQ6; by sequence model)
- Salmonella heidelberg (strain SL476): cysC (B4TFX0; by sequence model)
- Salmonella newport (strain SL254): cysC (B4T460; by sequence model)
- Salmonella paratyphi A (strain AKU_12601): cysC (B5BEY7; by sequence model)
- Salmonella paratyphi A (strain ATCC 9150 / SARB42): cysC (Q5PEH3; by sequence model)
- Salmonella paratyphi B (strain ATCC BAA-1250 / SPB7): cysC (A9N2D7; by sequence model)
- Salmonella paratyphi C (strain RKS4594): cysC (C0PXB0; by sequence model)
- Salmonella schwarzengrund (strain CVM19633): cysC (B4TTW4; by sequence model)
- Salmonella typhi: cysC (P63890; by sequence model)
- Salmonella typhimurium (strain LT2 / SGSC1412 / ATCC 700720): cysC (P63889; by sequence model)
- Schizosaccharomyces pombe (strain 972 / ATCC 24843) (Fission yeast): met14 (Q9P7G9)
- Shewanella amazonensis (strain ATCC BAA-1098 / SB2B): cysC (A1S9N4; by sequence model)
- Shewanella baltica (strain OS155 / ATCC BAA-1091): cysC (A3D819; by sequence model)
- Shewanella baltica (strain OS185): cysC (A6WJU6; by sequence model)
- Shewanella baltica (strain OS195): cysC (A9L392; by sequence model)
- Shewanella baltica (strain OS223): cysC (B8EE63; by sequence model)
- Shewanella denitrificans (strain OS217 / ATCC BAA-1090 / DSM 15013): cysC (Q12QM6; by sequence model)
- Shewanella frigidimarina (strain NCIMB 400): cysC (Q07Y94; by sequence model)
- Shewanella halifaxensis (strain HAW-EB4): cysC (B0TTD2; by sequence model)
- Shewanella oneidensis (strain ATCC 700550 / JCM 31522 / CIP 106686 / LMG 19005 / NCIMB 14063 / MR-1): cysC (Q8EB13; by sequence model)
- Shewanella pealeana (strain ATCC 700345 / ANG-SQ1): cysC (A8H0A6; by sequence model)
- Shewanella putrefaciens (strain CN-32 / ATCC BAA-453): cysC (A4Y9X0; by sequence model)
- Shewanella sp. (strain ANA-3): cysC (A0KTI5; by sequence model)
- Shewanella sp. (strain MR-4): cysC (Q0HFM7; by sequence model)
- Shewanella sp. (strain MR-7): cysC (Q0HYA3; by sequence model)
- Shewanella sp. (strain W3-18-1): cysC (A1RGG0; by sequence model)
- Shigella boydii serotype 18 (strain CDC 3083-94 / BS512): cysC (B2TZI1; by sequence model)
- Shigella boydii serotype 4 (strain Sb227): cysC (Q31XB2; by sequence model)
- Shigella dysenteriae serotype 1 (strain Sd197): cysC (Q32CI0; by sequence model)
- Shigella flexneri: cysC (Q83JX9; by sequence model)
- Shigella flexneri serotype 5b (strain 8401): cysC (Q0T1I1; by sequence model)
- Shigella sonnei (strain Ss046): cysC (Q3YYB2; by sequence model)
- Sorangium cellulosum (strain So ce56) (Polyangium cellulosum (strain So ce56)): sat1/cysC1 (A9ENT2); sat2/cysC2 (A9G7W0)
- Staphylococcus carnosus (strain TM300): cysC (B9DLK2; by sequence model)
- Staphylococcus epidermidis (strain ATCC 12228 / FDA PCI 1200): cysC (Q8CR04; by sequence model)
- Staphylococcus epidermidis (strain ATCC 35984 / DSM 28319 / BCRC 17069 / CCUG 31568 / BM 3577 / RP62A): cysC (Q5HL02; by sequence model)
- Staphylococcus haemolyticus (strain JCSC1435): cysC (Q4L9E6; by sequence model)
- Staphylococcus saprophyticus subsp. saprophyticus (strain ATCC 15305 / DSM 20229 / NCIMB 8711 / NCTC 7292 / S-41): cysC (Q49UM5; by sequence model)
- Synechococcus sp. (strain JA-2-3B'a(2-13)) (Cyanobacteria bacterium Yellowstone B-Prime): cysC (Q2JLM3; by sequence model)
- Synechococcus sp. (strain JA-3-3Ab) (Cyanobacteria bacterium Yellowstone A-Prime): cysC (Q2JUC0; by sequence model)
- Synechocystis sp. (strain ATCC 27184 / PCC 6803 / Kazusa): cysC (P72940)
- Thermodesulfovibrio yellowstonii (strain ATCC 51303 / DSM 11347 / YP87): cysC (B5YJA6; by sequence model)
- Thermosynechococcus vestitus (strain NIES-2133 / IAM M-273 / BP-1): cysC (Q8DJ87; by sequence model)
- Urechis caupo (Innkeeper worm) (Spoonworm): (Q27128; physiological direction left-to-right; curator inference; PMID:8522184)
- Vibrio cholerae serotype O1 (strain ATCC 39315 / El Tor Inaba N16961): cysC (Q9KP21)
- Vibrio parahaemolyticus serotype O3:K6 (strain RIMD 2210633): cysC (Q87SX6; by sequence model)
- Vibrio vulnificus (strain CMCP6): cysC (Q8DE75; by sequence model)
- Vibrio vulnificus (strain YJ016): cysC (Q7MPF0; by sequence model)
- Xylella fastidiosa (strain 9a5c): cysNC (Q9PD78)
- Xylella fastidiosa (strain Temecula1 / ATCC 700964): cysNC (Q87DG7)
- Yersinia pestis: cysC (Q8ZBP3; by sequence model)

Literature: PMID:9648242, PMID:15755455, PMID:9668121

Enzyme classification: EC 2.7.1.25, adenylyl-sulfate kinase
Gene Ontology function: GO:0004020 adenylylsulfate kinase activity
Cross-references: EcoCyc ADENYLYLSULFKIN-RXN; MetaCyc ADENYLYLSULFKIN-RXN; Reactome R-HSA-174389.5; KEGG R00509
Rhea entry RHEA:24152.
